MNXR122486: RXN-8790.c

Reaction: dihydrogeranylgeranyl-bacteriochlorophyll a (MNXM11380) + H(+) (MNXM1) + NADPH (MNXM738702) = tetrahydrogeranylgeranyl-bacteriochlorophyll a (MNXM13006) + NADP(+) (MNXM5)
Mass and charge balanced.

The same reaction in each source database:
- MetaCyc RXN-8790: phyta-2,14-dienyl bacteriochlorophyllide a + NADP+ <= phyta-2,10,14-trienyl bacteriochlorophyllide a + NADPH + H+
- ModelSEED rxn25153 (RXN-8790.c): NADPH + H+ + dihydrogeranylgeranyl-bacteriochlorophyll a = NADP + tetrahydrogeranylgeranyl-bacteriochlorophyll a
